Data on one enzyme class from the literature (BRENDA) (part 5 of 16)
Ki in Homo sapiens: 0.01 mM for (2S,3S,4S)-1-[(2S,3S,4S)-4-carboxy-2,3,4-trihydroxybutyl]-3,4-dihydroxy-2-methoxytetrahydrothiophenium (pH 6.5, 37°C, derived from D-arabinitol, recombinant enzyme) [Chen 2007a]; 0.021 mM for salacinol (pH 6.5, 37°C, recombinant enzyme) [Chen 2007a]; 0.00019 mM for salacinol (pH 6.5, 37°C) [Mohan 2007, Liu 2007b]; 0.006 mM for 1,4-dideoxy-1,4-[(1-tetradecyl)-(R)-episulfoniumylidene]-D-arabinitol chloride (pH 6.5, 37°C) [Mohan 2007]; 0.01 mM for 1,4-dideoxy-1,4-[(1-tetradecyl)-(R)-episulfoniumylidene]-D-arabinitol triflate (pH 6.5, 37°C) [Mohan 2007]; 0.032 mM for 1,4-dideoxy-1,4-[(1-butyl)-(R)-episulfoniumylidene]-D-arabinitol chloride (pH 6.5, 37°C) [Mohan 2007]; 0.033 mM for 1,4-dideoxy-1,4-[[1-(9-methoxy)-nonyl]-(R)-episulfoniumylidene]-D-arabinitol chloride (pH 6.5, 37°C) [Mohan 2007]; 0.051 mM for 1,4-dideoxy-1,4-[(1-octyl)-(R)-episulfoniumylidene]-D-arabinitol chloride (pH 6.5, 37°C) [Mohan 2007]; 0.051 mM for 1,4-dideoxy-1,4-[(1-octadecyl)-(R)-episulfoniumylidene]-D-arabinitol chloride (pH 6.5, 37°C) [Mohan 2007]; 0.052 mM for 1,4-dideoxy-1,4-[[1-(6-ethoxy)-hexyl]-(R)-episulfoniumylidene]-D-arabinitol chloride (pH 6.5, 37°C) [Mohan 2007]; 0.067 mM for 1,4-dideoxy-1,4-[[1-(3-methyl)-butyl]-(R)-episulfoniumylidene]-D-arabinitol chloride (pH 6.5, 37°C) [Mohan 2007]; 0.075 mM for 1,4-dideoxy-1,4-[(1-hexyl)-(R)-episulfoniumylidene]-D-arabinitol chloride (pH 6.5, 37°C) [Mohan 2007]; 0.0002 mM for salacinol [Choubdar 2008]; 0.006 mM for 2-deoxy-2-fluorosalacinol [Choubdar 2008]; 0.00019 mM for salacinol (pH 6.5, 37°C, recombinant N-terminal catalytic domain) [Rossi 2006]; 0.062 mM for acarbose (pH 6.5 37°C, recombinant N-terminal catalytic domain) [Rossi 2006]; 0.00014 mM for 1,4-dideoxy-1,4-[[(2S,3S,4R,5R)-2,4,5,6-tetrahydroxy-3-(sulfooxy)hexyl]-(R)-epi-seleniumylidene]-D-arabinitol inner salt (pH 6.5, 37°C) [Nasi 2007]; 0.00065 mM for 1,4-dideoxy-1,4-[[(2S,3S,4R,5R)-2,4,5,6-tetrahydroxy-3-(sulfooxy)hexyl]-(R)-epi-sulfoniumylidene]-D-arabinitol inner salt (pH 6.5, 37°C) [Nasi 2007]; 0.0101 mM for 1,4-dideoxy-1,4-[[(2S,3S,4R,5R)-2,4,5,6-tetrahydroxy-3-(sulfooxy)hexyl]-(S)-epi-seleniumylidene]-D-arabinitol inner salt (pH 6.5, 37°C) [Nasi 2007]; 0.0001 mM for 1,4-dideoxy-1,4-[[(2S,3R,4R,5S)-2,4,5,6-tetrahydroxy-3-(sulfoxy)hexyl]episelenoniumylidene]-D-arabinitol (pH 6.5, 37°C) [Liu 2007b]; 0.0001 mM for 1,4-dideoxy-1,4-[[(2S,3S,4R,5S)-2,4,5,6-tetrahydroxy-3-(sulfoxy)hexyl]episelenoniumylidene]-D-arabinitol (pH 6.5, 37°C) [Liu 2007b]
Ki in Homo sapiens: 0.00014 mM for (2S,3S,4R,5R)-1-((1S,2R,3S,4S)-3,4-dihydroxy-2-(hydroxymethyl)tetrahydro-1H-selenophenium-1-yl)-2,4,5,7-tetrahydroxyheptan-3-yl sulfate (pH 6.5, 37°C) [Liu 2007b]; 0.00015 mM for 1,4-dideoxy-1,4-[[(2S,3R,4R,5S)-2,4,5,6-tetrahydroxy-3-(sulfoxy)hexyl]episulfoniumylidene]-D-arabinitol (pH 6.5, 37°C) [Liu 2007b]; 0.00017 mM for 1,4-dideoxy-1,4-[[(2S,3S,4R,5S)-2,4,5,6-tetrahydroxy-3-(sulfoxy)hexyl]episulfoniumylidene]-D-arabinitol (pH 6.5, 37°C) [Liu 2007b]; 0.00049 mM for blintol (pH 6.5, 37°C) [Liu 2007b]; 0.00065 mM for (2S,3S,4R,5R)-1-((1S,2R,3S,4S)-3,4-dihydroxy-2-(hydroxymethyl)tetrahydro-1H-thiophenium-1-yl)-2,4,5,7-tetrahydroxyheptan-3-yl sulfate (pH 6.5, 37°C) [Liu 2007b]; 0.008 mM for 1,4-dideoxy-1,4-[[(2S,3S,4R,5S)-2,4,5,6-tetrahydroxy-3-(sulfoxy)hexyl]iminonium]-D-arabinitol (pH 6.5, 37°C) [Liu 2007b]; 0.035 mM for 1,4-dideoxy-1,4-[[(2S,3R,4R,5S)-2,4,5,6-tetrahydroxy-3-(sulfoxy)hexyl]iminonium]-D-arabinitol (pH 6.5, 37°C) [Liu 2007b]; Ki-value: 12.7 g/l with corn maltodextrin as a substrate for the immunoprecipitated maltase-glucoamylase. Ki-value: 37.6 g/l with alpha-limit dextrin as a substrate for immunoprecipitated maltase-glucoamylase [Quezada-Calvillo 2008]; 0.000074 mM for acarbose (IP-MGAM is highly sensitive to acarbose with a calculated Ki of 74 nmol/l) [Quezada-Calvillo 2008]; 0.24 mM for maltotriose (IP-MGAM, immunoprecipitated maltase-glucoamylase) [Quezada-Calvillo 2008]; 0.58 mM for maltotetraose (IP-MGAM, immunoprecipitated maltase-glucoamylase) [Quezada-Calvillo 2008]; 16 mM for acarbose (ntMGAM had a relatively low sensitivity to acarbose) [Quezada-Calvillo 2008]; 35 mM for maltotriose (ntMGAM, N-terminal subunit of MGAM) [Quezada-Calvillo 2008]; 67.6 mM for maltotetraose (ntMGAM, N-terminal subunit of MGAM) [Quezada-Calvillo 2008]; 86.9 mM for maltose (ntMGAM, N-terminal subunit of MGAM) [Quezada-Calvillo 2008]
IC50 in Homo sapiens: 0.15 mM for 2-deoxy-1-ene-salacinol [Choubdar 2008]; for acarviostatin 103 (IC50 value is 1.25 microg/ml, pH not specified in the publication, temperature not specified in the publication) [Meng 2013]
KM in Homo sapiens: Km-value: 4.34 g/l with corn maltodextrin as a substrate for the N-terminal subunit of MGAM, Vmax: 7.51 U/mg with corn maltodextrin as a substrate for the N-terminal subunit of MGAM. Km-value: 7.01 g/l with alpha-limit dextrin as a substrate for the N-terminal subunit of MGAM, Vmax: 11.0 U/mg with alpha-limit dextrin as a substrate for the N-terminal subunit of MGAM. Km-value: 0.06 g/l with corn maltodextrin as a substrate for the immunoprecipitated maltase-glucoamylase. Km-value: 0.49 g/l with alpha-limit dextrin as a substrate for immunoprecipitated maltase-glucoamylase, Vmax: 11.0 U/mg with alpha-limit dextrin as a substrate for the immunoprecipitated maltase-glucoamylase [Quezada-Calvillo 2008]; 0.05 mM for maltotetraose (IP-MGAM, immunoprecipitated maltase-glucoamylase) [Quezada-Calvillo 2008]; 0.05 mM for maltopentaose (IP-MGAM, immunoprecipitated maltase-glucoamylase) [Quezada-Calvillo 2008]; 0.22 mM for maltotriose (IP-MGAM, immunoprecipitated maltase-glucoamylase) [Quezada-Calvillo 2008]; 0.58 mM for maltose (IP-MGAM, immunoprecipitated maltase-glucoamylase) [Quezada-Calvillo 2008]; 3 mM for maltotetraose (ntMGAM, N-terminal subunit of MGAM, Vmax: 7.65 U/mg) [Quezada-Calvillo 2008]; 4.6 mM for maltotriose (ntMGAM, N-terminal subunit of MGAM, Vmax: 9.58 U/mg) [Quezada-Calvillo 2008]; 6.66 mM for maltopentaose (ntMGAM, N-terminal subunit of MGAM, Vmax: 6.97 U/mg) [Quezada-Calvillo 2008]; 7.71 mM for maltose (ntMGAM, N-terminal subunit of MGAM, Vmax: 8.26 U/mg) [Quezada-Calvillo 2008]
Localisation in Homo sapiens: membrane (the enzyme is anchored in the membrane of small intestinal epithelial cells) [Rossi 2006]; brush border (small intestinal) [Ao 2007]; brush border [Sim 2008]; membrane (bound) [Sim 2008]
Source tissue in Homo sapiens: small intestine [Chen 2007a, Rossi 2006, Ao 2007, Sim 2008, Nasi 2007, Liu 2007b]; intestine [Choubdar 2008, Roy 2014, Meng 2013]; epithelial cell [Rossi 2006]; epithelial cell (small-intestinal brush-border epithelial cells) [Sim 2008]
Post-translational modification in Homo sapiens: glycoprotein (recombinant N-terminal catalytic subunit secreted from transformed S2 cells) [Sim 2008]
Subunits in Homo sapiens: x * 105360, recombinant N-terminal catalytic domain, MALDI-TOF mass spectrometry [Rossi 2006]; the enzyme contains an N-terminal subunit, NtMGAM, that is proximal to the membrane-bound end and a C-terminal luminal subunit, CtMGAM, determination of the structure of the N-terminal catalytic subunit and basis of inhibition and substrate specificity, overview, NtMGAM has five major structural domains: a trefoil type-Pdomain, residues 1-51, an N-terminal beta-sandwich domain, residues 52269, a catalytic (beta/alpha)8 barrel domain, residues 270-651, with two inserted loops (i.e. insert 1, residues 367-416, and insert 2, residues 447-492, protruding out between beta3 and alpha3 and between beta4 and alpha4, respectively) a proximal C-terminal domain, residues 652-730, and a distal C-terminal domain, residues 731-868, both with beta-sandwich topologies, structure comparison with other glycosyl hydrolase family 31 enzymes, overview [Sim 2008]
Molecular weight in Homo sapiens: 105360 Da (x * 105360, recombinant N-terminal catalytic domain, MALDI-TOF mass spectrometry) [Rossi 2006]
pH optimum in Homo sapiens: 6.5 (assay at) [Chen 2007a, Mohan 2007, Rossi 2006, Nasi 2007, Liu 2007b]; 7 (assay at) [Ao 2007]; 7 [Quezada-Calvillo 2008]
pH range in Homo sapiens: 4-7 [Quezada-Calvillo 2008]
Temperature optimum in Homo sapiens: 37 °C (assay at) [Chen 2007a, Mohan 2007, Rossi 2006, Ao 2007, Nasi 2007, Liu 2007b]
Crystal structure in Homo sapiens: apoenzyme and enzyme complexed with acarbose, X-ray diffraction structure determination and anaylsis at 2.0 A and 1.9 A resolution, respectively [Sim 2008]
Cloning in Homo sapiens: expression of active MGA N-terminal catalytic domain MGAnt, residues 87-955, in COS-1 cells, and overexpression of MGAnt in Drosophila S2 cells, secretion of recombinant proteins [Rossi 2006]; expression of His-tagged N-terminal subunit of human small intestinal enzyme in S2 cells, secretion to the cell culture medium [Ao 2007]; overexpression of the N-terminal catalytic subunit in Drosophila melanogaster S2 cells and secretion of the recombinant protein from the cells [Sim 2008]
Purification in Homo sapiens: secreted, recombinant N-terminal catalytic domain from Drosophila S2 cell culture supernatant by chelating resin and anion exchange chromatography [Rossi 2006]; recombinant secreted His-tagged N-terminal subunit of human small intestinal enzyme from S2 cell culture medium by nickel affinity and anion exchange chromatography, followed by dialysis [Ao 2007]
Application in Homo sapiens: medicine (enzyme inhibitors are very effective in controlling blood glucose levels, and thus are lead candidates for the treatment of type 2 diabetes) [Liu 2007b]
Reaction and mechanism in Mycothermus thermophilus: (alpha-D-glucopyranosyl-(1-4))n-alpha-D-glucopyranose + H2O = (alpha-D-glucopyranosyl-(1-4))n-1-alpha-D-glucopyranose + beta-D-glucopyranose (cleavage of alpha-1,4-linkages is preferred to cleavage of alpha-1,6-linkages) [Norouzian 2005]
Natural substrates and products in Mycothermus thermophilus: amylopectin + H2O -> beta-D-glucose + ? [Aquino 2001a]; amylose + H2O -> beta-D-glucose + ? [Aquino 2001a]; glycogen + 3 H2O -> 4 beta-D-glucose [Aquino 2001a]; maltose + H2O -> beta-D-glucose + D-glucose [Aquino 2001a]; starch + H2O -> beta-D-glucose + ? [Aquino 2001a]; starch + H2O -> beta-D-glucose + ? (the starch binding domain of glucoamylase plays an active role in hydrolyzing raw starch and supports the enzyme adsorption to the cell wall where local increase of enzyme concentration may result in enhanced glucose flow to the cell) [Norouzian 2005]; starch + H2O -> starch + beta-D-glucose (the enzyme is required for degradation of raw starch) [Norouzian 2005]
Substrates and products in Mycothermus thermophilus: starch + H2O -> beta-D-glucose + ? (the enzyme hydrolyzes alpha-1,4 glycosidic linkages in raw, sparsely soluble or soluble starches and related oligosaccharides with the inversion of the anomeric configuration to produce beta-glucose) [Norouzian 2005]; starch + H2O -> starch + beta-D-glucose [Norouzian 2005]; p-nitrophenyl-alpha-D-glucopyranoside + H2O -> p-nitrophenol + D-glucose [Kumar 2009]; starch + H2O -> D-glucose + ? [Kumar 2009, Cereia 2006, Ferreira-Nozawa 2008, Aquino 2001b]; maltose + H2O -> 2 D-glucose [Cereia 2006, Ferreira-Nozawa 2008, Aquino 2001b]; amylopectin + H2O -> ? [Aquino 2001b]; amylose + H2O -> D-glucose + ? [Aquino 2001b]; glycogen + H2O -> ? [Aquino 2001b]
Metals and ions in Mycothermus thermophilus: Ba2+ (1 mM, 8% activation) [Aquino 2001a]; Mg2+ (1 mM, 27% activation) [Aquino 2001a]; Mn2+ (1 mM, 5% activation) [Aquino 2001a]; Zn2+ (1 mM, 21% activation) [Aquino 2001a]; Ba2+ (stimulates activity) [Kumar 2009]; Ca2+ (stimulates activity) [Kumar 2009]; Co2+ (stimulates activity) [Kumar 2009]; Cu2+ (inhibitor and activator) [Kumar 2009]; Fe2+ (stimulates activity) [Kumar 2009]; Mg2+ (stimulates activity) [Kumar 2009]; Mn2+ (inhibitor and activator) [Kumar 2009]; Na+ (stimulates activity) [Kumar 2009]; Sn2+ (stimulates activity) [Kumar 2009]; Zn2+ (inhibitor and activator) [Kumar 2009]; Ca2+ (5 mM, 109% residual activity) [Ferreira-Nozawa 2008]; Cu2+ (5 mM, 123% of initial activity) [Ferreira-Nozawa 2008]
Activators (+) in Mycothermus thermophilus: Ba2+ (1 mM, 108% of inital activity) [Aquino 2001b]; Mg2+ (1 mM, 127% of inital activity) [Aquino 2001b]; Mn2+ (1 mM, 105% of inital activity) [Aquino 2001b]; Zn2+ (1 mM, 121% of inital activity) [Aquino 2001b]
Inhibitors (-) in Mycothermus thermophilus: beta-D-glucose (slight inhibition up to 1 M concentration) [Aquino 2001a]; 1,2,7-trihydroxyindolizidine [Kumar 2009]; 1,7-dihydroxyindolizidine [Kumar 2009]; 1-deoxynojirimycin [Kumar 2009]; 2-Amino-2-ethyl-1,3-propanediol [Kumar 2009]; 2-epilentiginosine [Kumar 2009]; 4-chloromercuribenzoate [Kumar 2009]; Ag+ [Kumar 2009]; Al3+ [Kumar 2009]; alpha-cyclodextrin [Kumar 2009]; amino alcohols [Kumar 2009]; beta-cyclodextrin [Kumar 2009]; Ca2+ [Kumar 2009]; castanospermine [Kumar 2009]; Cd2+ [Kumar 2009]; Cu2+ [Kumar 2009]; EDTA [Kumar 2009]; Fe3+ [Kumar 2009]; gamma-cyclodextrin [Kumar 2009]; Guanidine-HCl [Kumar 2009]; Hg2+ [Kumar 2009]; iodoacetate [Kumar 2009]; lentiginosine [Kumar 2009]; maltitol [Kumar 2009]; Mn2+ [Kumar 2009]; N-bromosuccinimide [Kumar 2009]; Ni2+ [Kumar 2009]; Pb2+ [Kumar 2009]; trestatin [Kumar 2009]; Tris [Kumar 2009]; Urea [Kumar 2009]; Zn2+ [Kumar 2009]; 2-mercaptoethanol (1 mM, complete loss of activity) [Cereia 2006]; Cu2+ (10 mM, 71% residual activity with substrate starch, 31% with substrate maltose) [Cereia 2006]; Hg2+ (10 mM, 10% residual activity) [Cereia 2006]; 2-mercaptoethanol (40% residual activity; no residual activity) [Ferreira-Nozawa 2008]; Ca2+ (5 mM, 78% residual activity) [Ferreira-Nozawa 2008]; Cu2+ (5 mM, 48% residual activity) [Ferreira-Nozawa 2008]; Hg2+ (5 mM, 7% residual activity; 5 mM, no residual activity) [Ferreira-Nozawa 2008]; Mn2+ (5 mM, 59% residual activity) [Ferreira-Nozawa 2008]
KM in Mycothermus thermophilus: for starch (0.21 mg/ml) [Aquino 2001a]; for maltose (3.9 mg/ml) [Aquino 2001a]; for starch (value is between 0.21 and 0.28 mg/ml) [Kumar 2009]; for starch (Km value 0.2 mg/ml, pH 5.5, 60°C) [Cereia 2006]; for maltose (Km value 1.5 mg/ml, pH 5.5, 60°C) [Cereia 2006]; for maltose (Km value 0.029 mg/ml, pH 5.5, temperature not specified in the publication) [Ferreira-Nozawa 2008]; for starch (Km value 0.094 mg/ml, pH 5.5, temperature not specified in the publication) [Ferreira-Nozawa 2008]; for starch (Km value 0.21 mg/ml, pH 5.5, 65°C) [Aquino 2001b]; for maltose (Km value 3.9 mg/ml, pH 5.5, 65°C) [Aquino 2001b]
Specific activity in Mycothermus thermophilus: 9.4 µmol/min/mg (substrate starch, pH 5.5, temperature not specified in the publication) [Ferreira-Nozawa 2008]; 43.8 µmol/min/mg (substrate starch, pH 5.5, temperature not specified in the publication) [Ferreira-Nozawa 2008]; 89 µmol/min/mg (pH 5.5, 65°C) [Aquino 2001b]
Localisation in Mycothermus thermophilus: cell wall (the enzyme is adsorbed to the cell wall) [Norouzian 2005]; extracellular [Norouzian 2005, Cereia 2006]
Post-translational modification in Mycothermus thermophilus: glycoprotein (9.8% glucans) [Aquino 2001a]; glycoprotein [Norouzian 2005, Kumar 2009]; glycoprotein (O-glycosylation) [Norouzian 2005]; glycoprotein (10% carbohydrate content) [Cereia 2006]; glycoprotein (20% carbohydrate content) [Ferreira-Nozawa 2008]; glycoprotein (50% carbohydrate content) [Ferreira-Nozawa 2008]; glycoprotein (carbohydrate content 9.8%) [Aquino 2001b]
Subunits in Mycothermus thermophilus: x * 75000, SDS-PAGE [Aquino 2001a]; the enzyme consists of a catalytic domain and a starch binding domain connected by an O-glycosylated peptide linker located at the N-terminus [Norouzian 2005]; fungal glucoamylases contain up to 7 subsites for substrate binding with highly varying affinity, the enzymes have two domains, namely a catalytic domain and a starch binding domain, the two domains are connected by an O-glycosylated polypeptide linker located at the N-terminus [Norouzian 2005]; x * 83000,SDS-PAGE [Cereia 2006]; monomer (1 *75000, SDS-PAGE) [Aquino 2001b]
Molecular weight in Mycothermus thermophilus: 75000 Da (x * 75000, SDS-PAGE) [Aquino 2001a]; value about 75000 to 86000 [Kumar 2009]; 54000 Da (gel filtration) [Ferreira-Nozawa 2008]; 60000 Da (gel filtration) [Aquino 2001b]
pH optimum in Mycothermus thermophilus: 5.5 [Aquino 2001a, Cereia 2006, Aquino 2001b]; 5 [Ferreira-Nozawa 2008]; 5.5-6 [Ferreira-Nozawa 2008]
pH range in Mycothermus thermophilus: 5.5-6.5 [Kumar 2009]
Temperature optimum in Mycothermus thermophilus: 65 °C (with maltose) [Aquino 2001a]; 70 °C (with starch) [Aquino 2001a]; 70 °C [Norouzian 2005]; 55 °C [Cereia 2006]; 50 °C [Ferreira-Nozawa 2008]; 60 °C [Ferreira-Nozawa 2008]; 65 °C (substrate maltose) [Aquino 2001b]; 70 °C (substrate starch) [Aquino 2001b]
Temperature range in Mycothermus thermophilus: 60-70 °C [Kumar 2009]
pI in Mycothermus thermophilus: 6.9 [Aquino 2001a]; 8.4 (value about) [Kumar 2009]; 7.2 (isoelectric focusing) [Cereia 2006]; 8.3 (isoelectric focusing) [Aquino 2001b]
Thermal stability in Mycothermus thermophilus: 4 °C (no loss of activity after 8 d) [Aquino 2001a]; 55 °C (no loss of activity after 1 h) [Aquino 2001a]; 60 °C (half-life more than 60 min) [Ferreira-Nozawa 2008]; 55 °C (stable for 1 h) [Aquino 2001b]
Storage in Mycothermus thermophilus: 4°C, pH 7.0 or 5.5, stable for 8 days [Aquino 2001b]
Purification in Mycothermus thermophilus: DEAE-cellulose, ultrafiltration, CM-cellulose [Aquino 2001a]; ion exchange [Kumar 2009]
Application in Mycothermus thermophilus: food industry (ethanol production, production of sugars) [Kumar 2009]
Substrates and products in Paecilomyces variotii: amylopectin + H2O -> D-glucose + ? [Takeda 1985]; amylose + H2O -> glucose + ? [Takeda 1985]; dextrin + H2O -> ? (beta-limit dextrin) [Takeda 1985]; glycogen + H2O -> glucose + ? [Takeda 1985]; isomaltose + H2O -> glucose [Takeda 1985]; maltoheptaose + H2O -> ? [Takeda 1985]; maltohexaose + H2O -> ? [Takeda 1985]; maltopentaose + H2O -> ? [Takeda 1985]; maltose + H2O -> 2 glucose [Takeda 1985]; maltotetraose + H2O -> ? [Takeda 1985]; maltotriose + H2O -> maltose + glucose [Takeda 1985]; nigerose + H2O -> 2 alpha-D-glucose [Takeda 1985]; panose + H2O -> ? [Takeda 1985]; phenyl alpha-maltoside + H2O -> glucose + phenyl alpha-glucoside [Takeda 1985]; soluble starch + H2O -> beta-D-glucose + ? [Takeda 1985]; soluble starch + H2O -> beta-D-glucose + soluble starch [Takeda 1985]; starch + H2O -> glucose + ? (soluble; product: beta-glucose) [Takeda 1985]; amylopectin + H2O -> ? [Michelin 2008]; amylose + H2O -> ? (low activity) [Michelin 2008]; D-malto-oligosaccharides + H2O -> ? (low activity) [Michelin 2008]; glycogen + H2O -> ? [Michelin 2008]; no activity with sucrose, 4-nitrophenyl-beta-D-maltoside, methyl-beta-D-glucopyranoside, pullulan, alpha-cyclodextrin, beta-cyclodextrin, and trehalose [Michelin 2008]; starch + H2O -> ? [Michelin 2008]; p-nitrophenyl-alpha-D-glucopyranoside + H2O -> p-nitrophenol + D-glucose [Kumar 2009]; starch + H2O -> D-glucose + ? [Kumar 2009]
Metals and ions in Paecilomyces variotii: Mn2+ (activates) [Michelin 2008]; only slight effects by Co2+, Ca2+, Ba2+, Mg2+ and Hg2+, and oby other reagents, such as NaCl, NaBr, EDTA, KH2PO4, NaH2PO4, NH4F, NH4Cl, and KCl, overview [Michelin 2008]; Ba2+ (stimulates activity) [Kumar 2009]; Ca2+ (stimulates activity) [Kumar 2009]; Co2+ (stimulates activity) [Kumar 2009]; Cu2+ (inhibitor and activator) [Kumar 2009]; Fe2+ (stimulates activity) [Kumar 2009]; Mg2+ (stimulates activity) [Kumar 2009]; Mn2+ (inhibitor and activator) [Kumar 2009]; Na+ (stimulates activity) [Kumar 2009]; Sn2+ (stimulates activity) [Kumar 2009]; Zn2+ (inhibitor and activator) [Kumar 2009]
Inhibitors (-) in Paecilomyces variotii: Al3+ (at 5-10 mM) [Michelin 2008]; Cu2+ (at 1-10 mM) [Michelin 2008]; Fe3+ [Michelin 2008, Kumar 2009]; Pb2+ [Michelin 2008, Kumar 2009]; Zn2+ (at 1-10 mM) [Michelin 2008]; 1,2,7-trihydroxyindolizidine [Kumar 2009]; 1,7-dihydroxyindolizidine [Kumar 2009]; 1-deoxynojirimycin [Kumar 2009]; 2-Amino-2-ethyl-1,3-propanediol [Kumar 2009]; 2-epilentiginosine [Kumar 2009]; 4-chloromercuribenzoate [Kumar 2009]; Ag+ [Kumar 2009]; Al3+ [Kumar 2009]; alpha-cyclodextrin [Kumar 2009]; amino alcohols [Kumar 2009]; beta-cyclodextrin [Kumar 2009]; Ca2+ [Kumar 2009]; castanospermine [Kumar 2009]; Cd2+ [Kumar 2009]; Cu2+ [Kumar 2009]; EDTA [Kumar 2009]; gamma-cyclodextrin [Kumar 2009]; Guanidine-HCl [Kumar 2009]; Hg2+ [Kumar 2009]; iodoacetate [Kumar 2009]; lentiginosine [Kumar 2009]; maltitol [Kumar 2009]; Mn2+ [Kumar 2009]; N-bromosuccinimide [Kumar 2009]; Ni2+ [Kumar 2009]; trestatin [Kumar 2009]; Tris [Kumar 2009]; Urea [Kumar 2009]; Zn2+ [Kumar 2009]
KM in Paecilomyces variotii: 0.0011 mM for soluble starch (soluble) [Takeda 1985]; 0.03 mM for amylose (DP = 17) [Takeda 1985]; 0.04 mM for amylose (DP = 13) [Takeda 1985]; 0.11 mM for maltoheptaose [Takeda 1985]; 0.12 mM for maltohexaose [Takeda 1985]; 0.14 mM for maltotetraose [Takeda 1985]; 0.26 mM for maltotriose [Takeda 1985]; 0.31 mM for Phenyl alpha-maltoside [Takeda 1985]; 1.2 mM for maltose [Takeda 1985]; 12 mM for panose [Takeda 1985]; 22 mM for nigerose [Takeda 1985]; 59 mM for isomaltose [Takeda 1985]; 1.7 mM for glycogen (pH 5.0, 55°C) [Michelin 2008]; 2 mM for amylopectin (pH 5.0, 55°C) [Michelin 2008]; 2.5 mM for amylose (pH 5.0, 55°C) [Michelin 2008]; 3.8-4.1 mM for starch (pH 5.0, 55°C) [Michelin 2008]; for starch (3.8-4.1 mg/ml) [Kumar 2009]
kcat in Paecilomyces variotii: 0.4 s-1 for isomaltose [Takeda 1985]; 2.2 s-1 for nigerose [Takeda 1985]; 7.2 s-1 for maltose [Takeda 1985]; 9.1 s-1 for panose [Takeda 1985]; 11 s-1 for Phenyl alpha-maltoside [Takeda 1985]; 27.2 s-1 for maltotriose [Takeda 1985]; 36.5 s-1 for amylose (DP = 17) [Takeda 1985]; 37.7 s-1 for amylose (DP = 13) [Takeda 1985]; 41.1 s-1 for maltopentaose [Takeda 1985]; 41.6 s-1 for maltohexaose [Takeda 1985]; 43.4 s-1 for maltotetraose [Takeda 1985]; 46.6 s-1 for maltoheptaose [Takeda 1985]; 49.1 s-1 for soluble starch [Takeda 1985]; 3.4 s-1 for starch (pH 5.0, 55°C) [Michelin 2008]; 15.5 s-1 for amylose (pH 5.0, 55°C) [Michelin 2008]; 22.1 s-1 for glycogen (pH 5.0, 55°C) [Michelin 2008]; 34.1 s-1 for amylopectin (pH 5.0, 55°C) [Michelin 2008]; 36.6-41.7 s-1 for starch (pH 5.0, 55°C) [Michelin 2008]
Specific activity in Paecilomyces variotii: 465 µmol/min/mg (purified enzyme, substrate starch) [Michelin 2008]
Localisation in Paecilomyces variotii: extracellular [Michelin 2008]
Source tissue in Paecilomyces variotii: culture medium [Takeda 1985]
Post-translational modification in Paecilomyces variotii: glycoprotein [Kumar 2009]
Subunits in Paecilomyces variotii: monomer (1 * 69000, SDS-PAGE) [Takeda 1985]; x * 86500, SDS-PAGE [Michelin 2008]; peptide sequencing by mass spectrometry [Michelin 2008]
Molecular weight in Paecilomyces variotii: 69000 Da (gel filtration) [Takeda 1985]; 86500 Da (x * 86500, SDS-PAGE) [Michelin 2008]; values about 69000 and 86500 [Kumar 2009]
pH optimum in Paecilomyces variotii: 4.5 [Takeda 1985]; 5 [Michelin 2008]
pH range in Paecilomyces variotii: pH profile [Michelin 2008]; 4.5-5 [Kumar 2009]
Temperature optimum in Paecilomyces variotii: 55 °C [Michelin 2008]; 37-55 °C [Kumar 2009]
Temperature range in Paecilomyces variotii: temperature profile [Michelin 2008]
pI in Paecilomyces variotii: 3.5 [Kumar 2009]
pH stability in Paecilomyces variotii: 4.5-10 (4°C, 24 h, stable) [Takeda 1985]
Thermal stability in Paecilomyces variotii: 50 °C (pH 6.4, 15 min, stable up to) [Takeda 1985]; 50 °C (purified enzyme in absence of substrate, 1 h, stable) [Michelin 2008]; 55 °C (purified enzyme in absence of substrate, 1 h, stable) [Michelin 2008]; 60 °C (purified enzyme in absence of substrate, half-life is 45 min) [Michelin 2008]
Purification in Paecilomyces variotii: native enzyme 47.9fold by anion exchange chromatography and gel filtration [Michelin 2008]; ethanol precipitation, ion exchange and gel filtration [Kumar 2009]
Application in Paecilomyces variotii: food industry (ethanol production, production of sugars) [Kumar 2009]
Natural substrates and products in Thermoplasma acidophilum: amylopectin + H2O -> beta-D-glucose + ? (104% of activity with soluble starch from potato) [Serour 2002]; amylose + H2O -> beta-D-glucose + ? (63% of activity with soluble starch from potato) [Serour 2002]; dextrin + 6 H2O -> 7 beta-D-glucose (84% of activity with soluble starch from potato) [Serour 2002]; glycogen + 3 H2O -> 4 beta-D-glucose (96% of activity with soluble starch from potato) [Serour 2002]; maltooligosaccharide + H2O -> beta-D-glucose (54% of activity with soluble starch from potato) [Serour 2002]; maltose + H2O -> beta-D-glucose + D-glucose (24% of activity with soluble starch from potato) [Serour 2002]; starch + H2O -> beta-D-glucose + ? (maize starch, 109% of activity with soluble starch from potato) [Serour 2002]; starch + H2O -> beta-D-glucose + ? (native starch from potato, 105% of activity with soluble starch from potato) [Serour 2002]; starch + H2O -> beta-D-glucose + ? (rice starch, 123% of activity with soluble starch from potato) [Serour 2002]; starch + H2O -> beta-D-glucose + ? (soluble starch from potato) [Serour 2002]
Substrates and products in Thermoplasma acidophilum: 4 glucose <=> glucooligosaccharide + 3 H2O (reversion or condensation reactions are observed when glucoamylase is incubated with 10% glucose) [Serour 2002]; isomaltose <=> isomaltooligosaccharide (reversion or condensation reactions are observed when glucoamylase is incubated with 10% isomaltose) [Serour 2002]; amylopectin + H2O -> ? (best substrate, from potatoes or corn) [Dock 2008]; amylose + H2O -> ? [Dock 2008]; glycogen + H2O -> ? [Dock 2008]; maltohexaose + H2O -> maltopentaose + D-glucose [Dock 2008]; maltopentaose + H2O -> maltotetraose + beta-D-glucose [Dock 2008]; maltotetraose + H2O -> maltotriose + beta-D-glucose [Dock 2008]; the enzyme is an exo-hydrolase that attacks the substrate from the non-reducing end, producing glucose with beta-anomeric configuration, substrate specificity with substrates from different sources in descending activity order: Paselli starch, soluble starch, corn-amylopectin, glycogen, and amylose, no activity with pullulan, alpha-cyclodextrin, beta-cyclodextrin, and gamma-cyclodextrin, TaGA is not able to catalyze the formation of oligosaccharides, e.g., by transglycosylation with glucose as substrate [Dock 2008]; starch + H2O -> ? (Paselli starch or soluble starch) [Dock 2008]; p-nitrophenyl-alpha-D-glucopyranoside + H2O -> p-nitrophenol + D-glucose [Kumar 2009]; starch + H2O -> D-glucose + ? [Kumar 2009]
Metals and ions in Thermoplasma acidophilum: Ca2+ (highly increases the stability of the enzyme) [Dock 2008]; Co2+ (activates at 1 mM) [Dock 2008]; Fe3+ (activates at 1 mM) [Dock 2008]; Mn2+ (activates 3fold at 1 mM) [Dock 2008]; no effects by guanidine chloride, Ca2+, Na+, and Mg2+ at 1 mM [Dock 2008]; Na+ (highly increases the stability of the enzyme) [Dock 2008]; Ba2+ (stimulates activity) [Kumar 2009]; Ca2+ (stimulates activity) [Kumar 2009]; Co2+ (stimulates activity) [Kumar 2009]; Cu2+ (inhibitor and activator) [Kumar 2009]; Fe2+ (stimulates activity) [Kumar 2009]; Mg2+ (stimulates activity) [Kumar 2009]; Mn2+ (inhibitor and activator) [Kumar 2009]; Na+ (stimulates activity) [Kumar 2009]; Sn2+ (stimulates activity) [Kumar 2009]; Zn2+ (inhibitor and activator) [Kumar 2009]
Activators (+) in Thermoplasma acidophilum: Guanidine-HCl (1 M, 1156% increase in activity) [Serour 2002]; Na2WO4 (slight stimulation) [Serour 2002]; Pefabloc SC (5 mM, 129% increase in activity) [Serour 2002]; Triton X-100 (0.1%, 162% increase in activity) [Serour 2002]; 2-mercaptoethanol [Dock 2008]; DTT [Dock 2008]
Inhibitors (-) in Thermoplasma acidophilum: sodium dodecylsulfate (3 mM, complete inhibition) [Serour 2002]; Urea (5 M, complete inhibition) [Serour 2002]; Ag+ (complete inhibition at 1 mM) [Dock 2008]; Cr3+ (complete inhibition at 1 mM) [Dock 2008]; Cu2+ (complete inhibition at 1 mM) [Dock 2008]; EDTA (strong inhibition) [Dock 2008]; N-bromosuccinimide (almost complete inhibition at 1 mM) [Dock 2008]; NaN3 (strong inhibition) [Dock 2008]; phenylmethyl sulfonyl fluoride (53% inhibition at 5 mM) [Dock 2008]; SDS (complete inhibition at 1 mM) [Dock 2008]; Triton-X100 (inhibits enzyme activity for 25% and 26% at concentrations of 1 mM and 2.5 mM, respectively, complete inhibition at 5 mM) [Dock 2008]; 1,2,7-trihydroxyindolizidine [Kumar 2009]; 1,7-dihydroxyindolizidine [Kumar 2009]; 1-deoxynojirimycin [Kumar 2009]; 2-Amino-2-ethyl-1,3-propanediol [Kumar 2009]; 2-epilentiginosine [Kumar 2009]; 4-chloromercuribenzoate [Kumar 2009]; Ag+ [Kumar 2009]; Al3+ [Kumar 2009]; alpha-cyclodextrin [Kumar 2009]; amino alcohols [Kumar 2009]; beta-cyclodextrin [Kumar 2009]; Ca2+ [Kumar 2009]; castanospermine [Kumar 2009]; Cd2+ [Kumar 2009]; Cu2+ [Kumar 2009]; EDTA [Kumar 2009]; Fe3+ [Kumar 2009]; gamma-cyclodextrin [Kumar 2009]; Guanidine-HCl [Kumar 2009]; Hg2+ [Kumar 2009]; iodoacetate [Kumar 2009]; lentiginosine [Kumar 2009]; maltitol [Kumar 2009]; Mn2+ [Kumar 2009]; N-bromosuccinimide [Kumar 2009]; Ni2+ [Kumar 2009]; Pb2+ [Kumar 2009]; trestatin [Kumar 2009]; Tris [Kumar 2009]; Urea [Kumar 2009]; Zn2+ [Kumar 2009]
KM in Thermoplasma acidophilum: for starch (value is 1.06 mg/ml) [Kumar 2009]
Specific activity in Thermoplasma acidophilum: 3-8 µmol/min/mg [Serour 2002]; 4.21 µmol/min/mg (purified recombinant enzyme, substrate amylopectin) [Dock 2008]
Localisation in Thermoplasma acidophilum: no potential signal peptide sequence [Dock 2008]
Post-translational modification in Thermoplasma acidophilum: no potential signal peptide sequence [Dock 2008]
Subunits in Thermoplasma acidophilum: x * 141000 + x * 95000, SDS-PAGE [Serour 2002]; dimer (2 * 66000, enzyme active state, SDS-PAGE) [Dock 2008]
Molecular weight in Thermoplasma acidophilum: 95000 Da (x * 141000 + x * 95000, SDS-PAGE) [Serour 2002]; 141000 Da (x * 141000 + x * 95000, SDS-PAGE) [Serour 2002]; 66000 Da (2 * 66000, enzyme active state, SDS-PAGE) [Dock 2008]; 130000 Da (about, recombinant enzyme, native PAGE) [Dock 2008]; value between 95000 and 141000 [Kumar 2009]
pH optimum in Thermoplasma acidophilum: 2 [Serour 2002, Kumar 2009]; 4 (purified recombinant enzyme, maximum 1) [Dock 2008]; 6 (purified recombinant enzyme, maximum 2) [Dock 2008]
pH range in Thermoplasma acidophilum: 1-5 (approx. 70% of maximal activity at pH 1.0, almost no activity at pH 5.0) [Serour 2002]; 3.5-8.3 (activity range, purified recombinant enzyme) [Dock 2008]
Temperature optimum in Thermoplasma acidophilum: 90 °C [Serour 2002, Kumar 2009]; 75 °C (purified recombinant enzyme) [Dock 2008]
Temperature range in Thermoplasma acidophilum: 50-100 °C (approx. 20% of maximal activity at 50°C and 100°C, respectively) [Serour 2002]; 20-100 °C (activity range, purified recombinant enzyme) [Dock 2008]
pI in Thermoplasma acidophilum: 4.9 (isoelectric focusing) [Serour 2002]; 4.5-4.8 [Kumar 2009]
pH stability in Thermoplasma acidophilum: 1.4 (no loss of activity after 6 h at 70°C) [Serour 2002]; 7 (64% loss of activity after 6 h at 70°C) [Serour 2002]; 8 (complete loss of activity after 6 h at 70°C) [Serour 2002]

Enzyme: EC 3.2.1.3: glucan 1,4-alpha-glucosidase.
Names used in Homo sapiens: maltase glucoamylase [Chen 2007a, Mohan 2007, Choubdar 2008, Rossi 2006, Nasi 2007, Liu 2007b]; MGA [Mohan 2007, Choubdar 2008, Rossi 2006, Nasi 2007, Liu 2007b]; the enzyme is a family 31 glycoside hydrolase [Rossi 2006]; AMG [Ao 2007]; maltase-glucoamylase [Ao 2007, Sim 2008, Quezada-Calvillo 2008, Roy 2014]; MGAM [Sim 2008, Quezada-Calvillo 2008]; the enzyme belongs to the glycosyl hydrolase family 31 [Sim 2008]; glucoamylase [Quezada-Calvillo 2008]
Protein in Mycothermus thermophilus: thermophilic fungus [Aquino 2001a]; studied in [Norouzian 2005, Kumar 2009, Cereia 2006, Ferreira-Nozawa 2008, Aquino 2001b]
Names used in Mycothermus thermophilus: amyloglucosidase [Norouzian 2005]; GA [Norouzian 2005]; gamma-amylase [Norouzian 2005]; glucoamylase [Norouzian 2005, Kumar 2009]; GAII [Cereia 2006]
Protein in Paecilomyces variotii: AHU 9417 [Takeda 1985]; studied in [Michelin 2008, Kumar 2009]
Names used in Paecilomyces variotii: glucoamylase [Michelin 2008, Kumar 2009]
Protein in Thermoplasma acidophilum: studied in [Serour 2002, Kumar 2009]; strain DSM 1728, gene taGA [Dock 2008]

References:
[Takeda 1985] Takeda, Y.; Matsui, H.; Tanida, M.; Takao, S.; Chiba, S. Purification and substrate specificity of glucoamylase of Paecilomyces varioti AHU 9417 (1985), Agric. Biol. Chem., 49, 1633-1641.
[Serour 2002] Serour, E.; Antranikian, G. Novel thermoactive glucoamylases from the thermoacidophilic Archaea Thermoplasma acidophilum, Picrophilus torridus and Picrophilus oshimae (2002), Antonie van Leeuwenhoek, 81, 73-83.
[Aquino 2001a] Aquino, A.C.; Jorge, J.A.; Terenzi, H.F.; Polizeli, M.L. Thermostable glucose-tolerant glucoamylase produced by the thermophilic fungus Scytalidium thermophilum (2001), FEMS Microbiol. Rev., 46, 11-16.
[Norouzian 2005] Norouzian, D.; Akbarzadeh, A.; Scharer, J.M.; Moo Young, M. Fungal glucoamylases (2005), Biotechnol. Adv., 24, 80-85.
[Dock 2008] Dock, C.; Hess, M.; Antranikian, G. A thermoactive glucoamylase with biotechnological relevance from the thermoacidophilic euryarchaeon Thermoplasma acidophilum (2008), Appl. Microbiol. Biotechnol., 78, 105-114.
[Chen 2007a] Chen, W.; Sim, L.; Rose, D.R.; Pinto, B.M. Synthesis of analogues of salacinol containing a carboxylate inner salt and their inhibitory activities against human maltase glucoamylase (2007), Carbohydr. Res., 342, 1661-1667.
[Mohan 2007] Mohan, S.; Sim, L.; Rose, D.R.; Pinto, B.M. Synthesis of S-alkylated sulfonium-ions and their glucosidase inhibitory activities against recombinant human maltase glucoamylase (2007), Carbohydr. Res., 342, 901-912.
[Choubdar 2008] Choubdar, N.; Sim, L.; Rose, D.R.; Pinto, B.M. Synthesis of 2-deoxy-2-fluoro and 1,2-ene derivatives of the naturally occurring glycosidase inhibitor, salacinol, and their inhibitory activities against recombinant human maltase glucoamylase (2008), Carbohydr. Res., 343, 951-956.
[Rossi 2006] Rossi, E.J.; Sim, L.; Kuntz, D.A.; Hahn, D.; Johnston, B.D.; Ghavami, A.; Szczepina, M.G.; Kumar, N.S.; Sterchi, E.E.; Nichols, B.L.; Pinto, B.M.; Rose, D.R. Inhibition of recombinant human maltase glucoamylase by salacinol and derivatives (2006), FEBS J., 273, 2673-2683.
[Ao 2007] Ao, Z.; Quezada-Calvillo, R.; Sim, L.; Nichols, B.L.; Rose, D.R.; Sterchi, E.E.; Hamaker, B.R. Evidence of native starch degradation with human small intestinal maltase-glucoamylase (recombinant) (2007), FEBS Lett., 581, 2381-2388.
[Michelin 2008] Michelin, M.; Ruller, R.; Ward, R.J.; Moraes, L.A.; Jorge, J.A.; Terenzi, H.F.; Polizeli, M.d.e.L. Purification and biochemical characterization of a thermostable extracellular glucoamylase produced by the thermotolerant fungus Paecilomyces variotii (2008), J. Ind. Microbiol. Biotechnol., 35, 17-25.
[Sim 2008] Sim, L.; Quezada-Calvillo, R.; Sterchi, E.E.; Nichols, B.L.; Rose, D.R. Human intestinal maltase-glucoamylase: crystal structure of the N-terminal catalytic subunit and basis of inhibition and substrate specificity (2008), J. Mol. Biol., 375, 782-792.
[Nasi 2007] Nasi, R.; Sim, L.; Rose, D.R.; Pinto, B.M. New chain-extended analogues of salacinol and blintol and their glycosidase inhibitory activities. Mapping the active-site requirements of human maltase glucoamylase (2007), J. Org. Chem., 72, 180-186.
[Liu 2007b] Liu, H.; Nasi, R.; Jayakanthan, K.; Sim, L.; Heipel, H.; Rose, D.R.; Pinto, B.M. New synthetic routes to chain-extended selenium, sulfur, and nitrogen analogues of the naturally occurring glucosidase inhibitor salacinol and their inhibitory activities against recombinant human maltase glucoamylase (2007), J. Org. Chem., 72, 6562-6572.
[Quezada-Calvillo 2008] Quezada-Calvillo, R.; Sim, L.; Ao, Z.; Hamaker, B.R.; Quaroni, A.; Brayer, G.D.; Sterchi, E.E.; Robayo-Torres, C.C.; Rose, D.R.; Nichols, B.L. Luminal starch substrate "brake" on maltase-glucoamylase activity is located within the glucoamylase subunit (2008), J. Nutr., 138, 685-692.
[Kumar 2009] Kumar, P.; Satyanarayana, T. Microbial glucoamylases: characteristics and applications (2009), Crit. Rev. Biotechnol., 29, 225-255.
[Roy 2014] Roy, D.; Kumar, V.; Acharya, K.K.; Thirumurugan, K. Probing the binding of Syzygium-derived alpha-glucosidase inhibitors with N- and C-terminal human maltase glucoamylase by docking and molecular dynamics simulation (2014), Appl. Biochem. Biotechnol., 172, 102-114.
[Meng 2013] Meng, P.; Xie, C.; Geng, P.; Qi, X.; Zheng, F.; Bai, F. Inhibitory effect of components from Streptomyces species on alpha-glucosidase and alpha-amilase of different origin (2013), Prikl. Biokhim. Mikrobiol., 49, 181-189.
[Cereia 2006] Cereia, M.; Guimaraes, L.; Peixoto-Nogueira, S.; Jorge, J.; Terenzi, H.; Greene, L.; Polizeli, M. Glucoamylase isoform (GAII) purified from a thermophilic fungus Scytalidium thermophilum 15.8 with biotechnological potential (2006), Afr. J. Biotechnol., 5, 1239-1245 .
[Ferreira-Nozawa 2008] Ferreira-Nozawa, M.S.; Rezende, J.L.; Guimaraes, L.H.; Terenzi, H.F.; Jorge, J.A.; Polizeli, M.L. Mycelial glucoamylases produced by the thermophilic fungus Scytalidium thermophilum strains 15.1 and 15.8 purification and biochemical characterization (2008), Braz. J. Microbiol., 39, 344-352 .
[Aquino 2001b] Aquino, A.C.; Jorge, J.A.; Terenzi, H.F.; Polizeli, M.L. Thermostable glucose-tolerant glucoamylase produced by the thermophilic fungus Scytalidium thermophilum (2001), Folia Microbiol. (Praha), 46, 11-16 .